Physiological and pathological roles of the Hippo‐YAP/TAZ signaling pathway in liver formation, homeostasis, and tumorigenesis
Physiological and pathological roles of the Hippo‐YAP/TAZ signaling pathway in liver formation, homeostasis, and tumorigenesis. Hiroshi Nishina. Cancer Sci. 2022 Jun;113(6):1900-1908. PMC9207356, F2

Hippo signaling and the regulation of Yes‐associated protein (YAP)/transcriptional coactivator with PDZ‐binding motif (TAZ)‐dependent gene expression. (A) Once triggered, the Hippo pathway initiates the activation of the mammalian STE20‐like protein kinases (MST1/2; Hpo in Drosophila) supported by their adaptor protein Salvador homolog‐1 (Sav1). MST1/2 phosphorylate the large tumor suppressor homolog kinases (LATS1/2) kinases to activate them, supported by their adaptor proteins Mob1a/b. Activated LATS1/2 phosphorylate YAP/TAZ, negatively regulating their translocation from the cytoplasm to the nucleus by either inducing binding to 14‐3‐3 protein or promoting degradation. In the absence of Hippo signaling, unphosphorylated YAP/TAZ bind to many transcription factors (TFs) and coactivate them to launch transcription of their target genes. In the liver, the main targets of YAP/TAZ binding are the transcriptional enhanced associate domain (TEAD) TFs. Transcription cofactor vestigial‐like protein 4 (VGLL4) competes with YAP/TAZ for binding to TEADs and represses TEAD target gene expression. (B) The indicated mechanical cues regulate the Hippo‐YAP/TAZ pathway by activating, or inactivating, Rho GTPases. These Rho GTPases promote F‐actin formation, which blocks LATS1/2 activity. Rho GTPase‐independent inhibition of LATS1/2 activity also exists. In the absence of LATS1/2‐mediated phosphorylation (and sometimes independently of LATS1/2), YAP/TAZ are free to enter the nucleus and coactivate transcription by TEADs, inducing the indicated diverse cellular responses. EMT, epithelial–mesenchymal transition; GPCR, G protein‐coupled receptor

Candidate Homo sapiens genes, from OCR of the figure and alias matching: VGLL4, MST1, LATS1, LATS2, SAV1, MOB1A, MOB1B, RHO
